Curated chemical-gene interactions, Comparative Toxicogenomics Database
Organism: Mus musculus

The compound affects the localization of protein:
- Cycs (PMID 19193189)

Effects on cell and tissue processes:
- [NGF protein co-treated with the compound] results in decreased cellular metabolic process, in PC12 Cells (PMID 33309997)
- [NGF protein co-treated with the compound] affects maintenance of cell number, in PC12 Cells (PMID 33309997)
- [NGF protein co-treated with the compound] affects regulation of mitochondrial membrane potential, in PC12 Cells (PMID 33309997)

Compound: Valinomycin (MeSH D014634)
